an anthocyanidin 3,5-di-O-beta-D-glucoside (cpd39964) in ModelSEED biochemistry

formula C27H28O15R2, charge 0; SMILES *c1cc(-c2[o+]c3cc([O-])cc(O[C@@H]4O[C@H](CO)[C@@H](O)[C@H](O)[C@H]4O)c3cc2O[C@@H]2O[C@H](CO)[C@@H](O)[C@H](O)[C@H]2O)cc(*)c1O

ChEBI 57503

Formed in:
- UDP-glucose + an anthocyanidin 3-O-beta-D-glucoside <=> UDP + H+ + an anthocyanidin 3,5-di-O-beta-D-glucoside (rxn50390)
Consumed in:
- 4-Coumaroyl-CoA + an anthocyanidin 3,5-di-O-beta-D-glucoside <=> CoA + an anthocyanidin 3-O-beta-D-glucoside 5-O-beta-D-[(6-O-(E)-4-coumaroyl)glucoside] (rxn49002)